Caption: Schematic of convergent GCN2-ZAK signaling pathway targeted by phenyl-sulfonamide kinase inhibitors.A, schematic diagram illustrating that environmental stresses, such as UV irradiation, amino acid starvation, or ribosome elongation inhibitors, can activate two stress-sensing pathways: the GCN2 eIF2α kinase and ISR to promote cellular stress adaptation, and the ZAK kinase-mediated MAPK pathway in the RSR, which signals phosphorylation of p38 and JNK to drive cell-cycle arrest and apoptosis, respectively. The small-molecule inhibitor GCN2iB, originally developed to inhibit GCN2, also directly inhibits ZAK, thereby suppressing both ISR signaling and ZAK-dependent p38/JNK activation. This dual inhibition dampens GCN2iB-induced cytotoxic responses. B, chemical structures of phenyl-sulfonamide kinase inhibitors. Compounds targeting BRAF including Dabrafenib, Encorafenib, and Vemurafenib (60), inhibitors of ZAK, such as compound 3g (21) and compound 5d (22), and inhibitors of GCN2, that include GCN2iB (11, 12), HC-7366 (13), compound 20 (14), AST-0513 (15), and compound 13 (16) are depicted. ISR, integrated stress response
Paper: An inhibitor of GCN2 and the integrated stress response directly targets ZAK protein kinase to limit cytotoxicity. Jagannath Misra, et al. J Biol Chem. 2026 Jun;302(6). PMC13241773, F6
Pathway figure: Convergent GCN2-ZAK signaling pathway targeted by phenyl-sulfonamide kinase inhibitors
